Drc1 (MGI:MGI:2685906)
GO-CAM causal activity model. Organism: Mus musculus.

Annotated activities:
- Drc1 acts causally upstream of or within determination of left/right symmetry [mutant phenotype: PMID 25807483]
- Drc1 has no recorded molecular function [no data found: GO_REF:0000015]
- Drc1 acts causally upstream of or within heart development [mutant phenotype: PMID 25807483]